PTPN12: innate immunity interactions
Curated in InnateDB. Organism: Homo sapiens.

APP interacts with PTPN12 (physical association). protein array, PMID 21832049